EC 2.3.1.158: phospholipid:diacylglycerol acyltransferase

Reaction catalysed:
- a glycerophospholipid + a 1,2-diacyl-sn-glycerol = a monoacylglycerophospholipid + a triacyl-sn-glycerol
Other names: PDAT
Comments:
- This enzyme differs from EC 2.3.1.20 by synthesizing triacylglycerol using an acyl-CoA-independent mechanism.
- The specificity of the enzyme for the acyl group in the phospholipid varies with species, e.g., the enzyme from castor bean (Ricinus communis) preferentially incorporates vernoloyl (12,13-epoxyoctadec-9-enoyl) groups into triacylglycerol, whereas that from the hawk's beard (Crepis palaestina) incorporates both ricinoleoyl (12-hydroxyoctadec-9-enoyl) and vernoloyl groups.
- The enzyme from the yeast Saccharomyces cerevisiae specifically transfers acyl groups from the sn-2 position of the phospholipid to diacylglycerol, thus forming an sn-1-lysophospholipid.
Class: Transferases (EC 2.-.-.-) > Acyltransferases (EC 2.3.-.-) > Transferring groups other than amino-acyl groups (EC 2.3.1.-)
Rhea reactions: a glycerophospholipid + a 1,2-diacyl-sn-glycerol = a monoacylglycerophospholipid + a triacyl-sn-glycerol (RHEA:14057); a glycerophospholipid + a 1,2-diacylglycerol = a 1-acyl-sn-glycero-3-phospholipid + a triacylglycerol (RHEA:77739)
Pathways recorded on its proteins:
- Glycerolipid metabolism; triacylglycerol biosynthesis (2)

Swiss-Prot proteins (4 in 3 organisms):
- Arabidopsis thaliana (Mouse-ear cress): PDAT1 (Q9FNA9), PDAT2 (Q9FYC7)
- Saccharomyces cerevisiae (strain ATCC 204508 / S288c) (Baker's yeast): LRO1 (P40345)
- Schizosaccharomyces pombe (strain 972 / ATCC 24843) (Fission yeast): plh1 (O94680)
